L-methionine biosynthesis via salvage pathway in Listeria monocytogenes serotype 4a (strain HCC23)

Class: Amino-acid biosynthesis

Sub-pathway: S-methyl-5-thio-alpha-D-ribose 1-phosphate from S-methyl-5'-thioadenosine (hydrolase route)
Step 1 of 2: 5'-methylthioadenosine/S-adenosylhomocysteine nucleosidase, gene mtnN (LMHCC_1076), UniProt B8DE17, EC 3.2.2.9
  S-adenosyl-L-homocysteine + H2O = S-(5-deoxy-D-ribos-5-yl)-L-homocysteine + adenine [RHEA:17805]
  S-methyl-5'-thioadenosine + H2O = 5-(methylsulfanyl)-D-ribose + adenine [RHEA:13617]
  5'-deoxyadenosine + H2O => 5-deoxy-D-ribose + adenine [RHEA:29859]
  Function: Catalyzes the irreversible cleavage of the glycosidic bond in both 5'-methylthioadenosine (MTA) and S-adenosylhomocysteine (SAH/AdoHcy) to adenine and the corresponding thioribose, 5'-methylthioribose and S-ribosylhomocysteine, respectively. Also cleaves 5'-deoxyadenosine, a toxic by-product of radical S-adenosylmethionine (SAM) enzymes, into 5-deoxyribose and adenine.
  Evidence for the pathway: by sequence model
